RHEA:73543: dCDP(out) + UTP(in) = dCDP(in) + UTP(out)

Left side:
- dCDP [dCDP(3−)] (outside): CHEBI:58593; formula C9H12N3O10P2, charge -3; SMILES Nc1ccn([C@H]2C[C@H](O)[C@@H](COP(=O)([O-])OP(=O)([O-])[O-])O2)c(=O)n1
- UTP [UTP(4−)] (inside): CHEBI:46398; formula C9H11N2O15P3, charge -4; SMILES O=c1ccn([C@@H]2O[C@H](COP(=O)([O-])OP(=O)([O-])OP(=O)([O-])[O-])[C@@H](O)[C@H]2O)c(=O)[nH]1
Right side:
- dCDP [dCDP(3−)] (inside): CHEBI:58593; formula C9H12N3O10P2, charge -3; SMILES Nc1ccn([C@H]2C[C@H](O)[C@@H](COP(=O)([O-])OP(=O)([O-])[O-])O2)c(=O)n1
- UTP [UTP(4−)] (outside): CHEBI:46398; formula C9H11N2O15P3, charge -4; SMILES O=c1ccn([C@@H]2O[C@H](COP(=O)([O-])OP(=O)([O-])OP(=O)([O-])[O-])[C@@H](O)[C@H]2O)c(=O)[nH]1
Reaction SMILES (left to right): [H][C@]1(COP(=O)([O-])OP(=O)([O-])[O-])O[C@@]([H])(N2C=CC(N)=NC2=O)C[C@@H]1O.O=C1C=CN([C@@H]2O[C@H](COP(=O)([O-])OP(=O)([O-])OP(=O)([O-])[O-])[C@@H](O)[C@H]2O)C(=O)N1>>[H][C@]1(COP(=O)([O-])OP(=O)([O-])[O-])O[C@@]([H])(N2C=CC(N)=NC2=O)C[C@@H]1O.O=C1C=CN([C@@H]2O[C@H](COP(=O)([O-])OP(=O)([O-])OP(=O)([O-])[O-])[C@@H](O)[C@H]2O)C(=O)N1
Status: approved, transport across a membrane, chemically balanced.

Enzymes curated in Swiss-Prot (3 proteins, 3 organisms):
- Homo sapiens (Human): SLC25A33, Solute carrier family 25 member 33 (Q9BSK2; experimental; PMID:25320081)
- Bos taurus (Bovine): SLC25A33, Solute carrier family 25 member 33 (Q1LZB3; by similarity)
- Mus musculus (Mouse): Slc25a33, Solute carrier family 25 member 33 (Q3TZX3; by similarity)

Literature: PMID:25320081
